A biochemical reaction

## Equation
p-Hydroxyphenylacetothiohydroximate + UDP-glucose <=> p-Hydroxybenzyldesulphoglucosinolate + UDP

## Compounds
* UDP (C00015, C9H14N2O12P2)
* UDP-glucose (C00029, C15H24N2O17P2)
* p-Hydroxyphenylacetothiohydroximate (C17239, C8H9NO2S)
* p-Hydroxybenzyldesulphoglucosinolate (C17240, C14H19NO7S)

## Substrate-product pairs
* UDP / UDP-glucose (RC00005)
* p-Hydroxyphenylacetothiohydroximate / p-Hydroxybenzyldesulphoglucosinolate (RC00882)

## Pathways
* Glucosinolate biosynthesis (map00966)
* Biosynthesis of secondary metabolites (map01110)
* 2-Oxocarboxylic acid metabolism (map01210)

The reaction described above: UDP-glucose:p-hydroxyphenylacetothiohydroximate S-beta-D-glucosyltransferase
KEGG reaction R08661

## Enzymes
* N-hydroxythioamide S-beta-glucosyltransferase (EC 2.4.1.195)
